RHEA:86751: UDP-beta-L-threo-pentopyranos-4-ulose + NADH + H(+) = UDP-alpha-D-xylose + NAD(+)

Left side:
- UDP-beta-L-threo-pentopyranos-4-ulose [UDP-β-L-threo-pentopyranos-4-ulose(2−)]: CHEBI:58710; formula C14H18N2O16P2, charge -2; SMILES O=C1CO[C@H](OP(=O)([O-])OP(=O)([O-])OC[C@H]2O[C@@H](n3ccc(=O)[nH]c3=O)[C@H](O)[C@@H]2O)[C@H](O)[C@H]1O
- NADH [NADH(2−)]: CHEBI:57945; formula C21H27N7O14P2, charge -2; SMILES NC(=O)C1=CN([C@@H]2O[C@H](COP(=O)([O-])OP(=O)([O-])OC[C@H]3O[C@@H](n4cnc5c(N)ncnc54)[C@H](O)[C@@H]3O)[C@@H](O)[C@H]2O)C=CC1
- H(+) [hydron]: CHEBI:15378; formula H, charge 1; SMILES [H+]
Right side:
- UDP-alpha-D-xylose [UDP-α-D-xylose(2−)]: CHEBI:57632; formula C14H20N2O16P2, charge -2; SMILES O=c1ccn([C@@H]2O[C@H](COP(=O)([O-])OP(=O)([O-])O[C@H]3OC[C@@H](O)[C@H](O)[C@H]3O)[C@@H](O)[C@H]2O)c(=O)[nH]1
- NAD(+) [NAD(1−)]: CHEBI:57540; formula C21H26N7O14P2, charge -1; SMILES NC(=O)c1ccc[n+]([C@@H]2O[C@H](COP(=O)([O-])OP(=O)([O-])OC[C@H]3O[C@@H](n4cnc5c(N)ncnc54)[C@H](O)[C@@H]3O)[C@@H](O)[C@H]2O)c1
Reaction SMILES (left to right): O=C1C=CN([C@@H]2O[C@H](COP(=O)([O-])OP(=O)([O-])O[C@H]3OCC(=O)[C@H](O)[C@H]3O)[C@@H](O)[C@H]2O)C(=O)N1.NC(=O)C1=CN([C@@H]2O[C@H](COP(=O)([O-])OP(=O)([O-])OC[C@H]3O[C@@H](N4C=NC5=C4N=CN=C5N)[C@H](O)[C@@H]3O)[C@@H](O)[C@H]2O)C=CC1.[H+]>>O=C1C=CN([C@@H]2O[C@H](COP(=O)([O-])OP(=O)([O-])O[C@H]3OC[C@@H](O)[C@H](O)[C@H]3O)[C@@H](O)[C@H]2O)C(=O)N1.NC(=O)C1=CC=C[N+]([C@@H]2O[C@H](COP(=O)([O-])OP(=O)([O-])OC[C@H]3O[C@@H](N4C=NC5=C4N=CN=C5N)[C@H](O)[C@@H]3O)[C@@H](O)[C@H]2O)=C1
Status: approved, chemically balanced.

Literature: PMID:20118241
